Protein lipoylation via endogenous pathway in Leishmania infantum

Class: Protein modification

Sub-pathway: protein N(6)-(lipoyl)lysine from octanoyl-[acyl-carrier-protein]
Step 2 of 2: Lipoyl synthase, mitochondrial, gene LinJ19.0190, UniProt A4HY57, EC 2.8.1.8
  [[Fe-S] cluster scaffold protein carrying a second [4Fe-4S](2+) cluster] + N(6)-octanoyl-L-lysyl-[protein] + 2 oxidized [2Fe-2S]-[ferredoxin] + 2 S-adenosyl-L-methionine + 4 H(+) = [[Fe-S] cluster scaffold protein] + N(6)-[(R)-dihydrolipoyl]-L-lysyl-[protein] + 4 Fe(3+) + 2 hydrogen sulfide + 2 5'-deoxyadenosine + 2 L-methionine + 2 reduced [2Fe-2S]-[ferredoxin] [RHEA:16585]
  Cofactors: [4Fe-4S] cluster
  Location: Mitochondrion
  Evidence for the pathway: by sequence model
